# ZFHD1 regulon

Organism: Arabidopsis thaliana
Source: ATRM (Arabidopsis Transcriptional Regulatory Map)

Activated targets (3):
- SAG21 (AT4G02380), senescence-associated gene 21: PMID 17233795
- CYP81D8 (AT4G37370), cytochrome P450, family 81, subfamily D, polypeptide 8: PMID 17233795
- ERD1 (AT5G51070), Clp ATPase: PMID 18974936, 17233795, 17587305

Repressed targets (2):
- KIN2 (AT5G15970), stress-responsive protein (KIN2) / stress-induced protein (KIN2) / cold-responsive protein (COR6.6) / cold-regulated protein (COR6.6): PMID 18974936
- LTI78 (AT5G52310), low-temperature-responsive protein 78 (LTI78) / desiccation-responsive protein 29A (RD29A): PMID 18974936

Regulator gene: AT1G69600, zinc finger homeodomain 1
